Rcc1 (MGI:MGI:1913989)
Organism: Mus musculus
Type: Gene Ontology causal activity model

Annotated activities:
- Rcc1 has guanyl-nucleotide exchange factor activity [direct assay: PMID 18347012]